Transport [e, ce] in Saccharomyces cerevisiae S288C
Subsystem of yeast-GEM, a genome-scale metabolic model of Saccharomyces cerevisiae S288C, version 9.1.1. It holds 1 reaction and 2 genes.

1. zymosterol transport (r_1278)
   zymosterol [extracellular] ⇌ zymosterol [cell envelope]
   Genes: PDR11 [YIL013C] or AUS1 [YOR011W]
   Evidence: PMID 12077145

Genes: PDR11, AUS1